Smallbone2013 - Yeast metabolic model with modular rate law (BioModels BIOMD0000000472): Butanoate metabolism
Organism: Saccharomyces cerevisiae S288C
1 reaction.
The model assigns no subsystems; reactions are grouped by the KEGG pathway of their KEGG reaction, so a group may be only a fragment of its pathway.

1. hydroxymethylglutaryl CoA synthase (r_0559)
   acetoacetyl-CoA + acetyl-CoA ⇌ 3-hydroxy-3-methylglutaryl-CoA + coenzyme A  (cell)
   KEGG R01978